Reactions and enzymes of one metabolic pathway (part 17 of 17)
Gene names in square brackets are Swiss-Prot proteins with that EC number.

Pathway: Biosynthesis of secondary metabolites (KEGG pathway; reactions matched in BKMS-react)